SynGO synapse annotation of Mmp9
Organism: Rattus norvegicus
Type: Gene Ontology causal activity model
Rationale: Immunogold-electronmicroscopy shows goldparticles in the synaptic cleft (Fig. 2Q-V) as well as in dendritic spines (ticket #4930).. Experimental description: "Postembedding procedure was performed according to ... In brief, normal Wistar rats were perfused..." (p.1033) M&M: "The immunoreactions consisted of sequential incubations with a rabbit anti - MMP-9 antibody (Torrey Pines Biolabs, Inc.) diluted at 1:50, followed by species-specifi c goat secondary antibodies coupled to 10-nm gold particles (GE Healthcare)"
Gene products: Mmp9

Annotated activities:
1. activity of Mmp9 [electron microscopy, immunodetection assay: PMID 18332222]
   occurs in: extracellular matrix of synaptic cleft (part of glutamatergic synapse (part of hippocampal formation)) [PMID 18332222]